# General transcription factor TFIII3B complex, BRF2 variant
Organism: Homo sapiens
Complex Portal accession: CPX-2397

Key RNA polymerase III (CPX-2393/CPX-7482) transcription factor which binds type 3 Pol III promoters. TFIIIB binds to DNA through recognition of the TATA box by TBP.The binding of TFIIIB to the promoter drives the recruitment of Pol III. TF3IIIB also plays a role in the opening of the transcription bubble.

Properties: The SANT/MYB ( domain of BDP1 interacts with both TBP and DNA, while a structured linker emerging at the N terminus of the SANT domain interacts with the minor groove of the DNA. Binding of BDP1 to BRF2–TBP–DNA complexes confers stability to TFIIIB..

Gene Ontology: transcription factor TFIIIB complex (GO:0000126); RNA polymerase III general transcription initiation factor activity (GO:0000995); RNA polymerase III type 3 promoter sequence-specific DNA binding (GO:0001006); nucleus (GO:0005634); positive regulation of transcription by RNA polymerase III (GO:0045945)

Components:
1. BDP1 (Transcription factor TFIIIB component B'' homolog, UniProt A6H8Y1)
2. TBP (TATA-box-binding protein, UniProt P20226)
3. BRF2 (Transcription factor IIIB 50 kDa subunit, UniProt Q9HAW0)

Reactome: R-HSA-83722
PDB structures: 4ROC, 4ROD, 4ROE
Evidence: physical interaction evidence used in manual assertion (ECO:0000353); wwpdb:5N9G
References: PMID 28743884, PMID 12381659, PMID 26638071